Fuel Oils
Oncorhynchus mykiss, Comparative Toxicogenomics Database, MeSH D005648

Fuel Oils results in increased expression of mRNA:
- CYP1A3, GSTP1, TXN (PMID 20821661)
